PSMB10: innate immunity interactions
Curated in InnateDB. Organism: Homo sapiens.

- PSMB10 interacts with IRF1 (physical association; PSMB10 dna). chromatin immunoprecipitation assays, bladder transitional cell carcinoma cell line, PMID 18694960; unspecified method, PMID 10575004
- PSMB10 interacts with IRF8 (physical association; PSMB10 dna). chromatin immunoprecipitation assay, B cell, Burkitt lymphoma cell line, PMID 22096565
- PSMB10 interacts with PRDM1 (physical association; PSMB10 dna). chromatin immunoprecipitation assay, B cell, plasmacytoma cell line, PMID 20421211
- PSMB10 interacts with RELA (physical association; PSMB10 dna). chromatin immunoprecipitation assays, bladder transitional cell carcinoma cell line, PMID 18694960
- PSMB10 physically interacts with IRF1 (physical interaction; PSMB10 dna). electrophoretic mobility supershift assay, endothelial cell, endothelial cell line, PMID 10575004
- PSMB10 physically interacts with IRF2 (physical interaction; PSMB10 dna). electrophoretic mobility supershift assay, endothelial cell, endothelial cell line, PMID 10575004